Type: complex
Organism: Homo sapiens

Targets:
- [this complex] up-regulates the activity of RAB7A as a guanine nucleotide exchange factor. PMID 33144569

Regulator: MON1-CCZ1 guanyl-nucleotide exchange factor complex, MON1A variant
Identifier: SIGNOR-C634
Members: CCZ1, MON1A, RMC1